Caption: Map of central carbon metabolism with each enzymatic step colored by the change in enzymatic metagenomic gene frequency across lytic to temperate viral communities. Red arrows show higher frequency in temperate communities while blue arrows are lytic associated, reflecting ρs values for each enzyme as seen in Table 1 and Figure 2. Enzymes are labeled by EC numbers (see Table 1 for gene names). Single-headed and double-headed arrows represent irreversible and reversible reactions, respectively. Black arrows show genes that were absent from all viromes. Central intermediate metabolites glyceraldehyde-3-phosphate (G3P) and pyryvate are shown in bold. *Note that fructose-6-phosphate is found in the EMP/gluconeogenesis pathways as well as the PPP, ** that oxaloacetate is produced in both the TCA and gluconeogenesis, and that EC1.1.1.42 in the TCA has an oxalosuccinate intermediate. Code can be found at https://tinyurl.com/viral-metabolic-ratchet-code
Paper: Central carbon metabolism switching in lytic versus temperate coral reef viral communities. Jacob Kelman, et al. bioRxiv. 2025 Sep 27;NA(NA). PMC12485937, F3
Pathway figure: Pathway map of changes in the frequency of central carbon metabolism genes across the lytic to temperate spectrum
